Reaction class: C1y-C2x:C1b-*:C1x+N1y-C1x+N2y; N1y-N2y:*-*:C1a+C1x+C1y-C1a+C1x+C2x
KEGG reaction class RC01627 (atom-type changes at the reaction centre, the different atoms and the matched atoms)

Substrate-product pairs:
- 1-Methylpyrrolinium / (-)-Hygrine

Reactions:
- 1-Methylpyrrolinium <=> (-)-Hygrine (R08428)
